2-Propylmalate (cpd03567) in ModelSEED biochemistry

formula C7H10O5, charge -2, mass 174.0; SMILES CCCC(O)(CC(=O)[O-])C(=O)[O-]; InChIKey KLURIVUFKOVPER-ZETCQYMHSA-L

Synonyms: 2-Propylmalic acid; Malic acid, 2-propyl-

KEGG C05994

Formed in:
- H2O + Acetyl-CoA + 2-Oxovalerate <=> CoA + H+ + 2-Propylmalate (rxn03432, EC 4.1.3.-)
- Acetyl-CoA + 2-Oxovalerate => CoA + 2-Propylmalate (rxn06844)